A KEGG ortholog group

Functional classification:
- KEGG Orthology (KO) > Brite Hierarchies > Protein families: signaling and cellular processes > Transporters
- Transporters > Solute carrier family (SLC) > SLC35: Nucleoside-sugar transporter

The ortholog described above: solute carrier family 35, member E2
KEGG ortholog K15284
Symbol: SLC35E2

Genes in model organisms:
- Homo sapiens (human): SLC35E2B
- Mus musculus (house mouse): Slc35e2
- Rattus norvegicus (rat): Slc35e2b

References:
- Ishida N and Kawakita M. Molecular physiology and pathology of the nucleotide sugar transporter family (SLC35). Pflugers Arch 447:768-75 (2004) doi:10.1007/s00424-003-1093-0
